simple (SBML model, repository rivm-syso/pbk-demo-models)

Compartments: alveolar air (size 2.1) ; blood (size 5.18) ; liver (size 1.799) ; rest-of-body (size 63.021) ; urine (size 1) 

Species
- amount of chemical in alveolar air: symbol AAlv; in alveolar air; initial 0
- amount of chemical in blood: symbol ABlood; in blood; initial 0
- amount of chemical in liver: symbol ALiver; in liver; initial 0
- amount of chemical in rest-of-body: symbol ARest; in rest-of-body; initial 0
- amount of chemical in urine: symbol AUrine; in urine; initial 0

Reactions
1. _J0: amount of chemical in blood <=> amount of chemical in alveolar air
   rate = Falv * ABlood / Blood / PCAir
2. _J1: amount of chemical in alveolar air <=> amount of chemical in blood
   rate = QC * AAlv / Alveolar
3. _J2: amount of chemical in blood <=> amount of chemical in liver
   rate = QL * ABlood / Blood
4. _J3: amount of chemical in liver <=> amount of chemical in blood
   rate = QL * ALiver / Liver / PCLiver
5. _J4: amount of chemical in blood <=> amount of chemical in rest-of-body
   rate = QR * ABlood / Blood
6. _J5: amount of chemical in rest-of-body <=> amount of chemical in blood
   rate = QR * ARest / Rest / PCRest
7. _J6: amount of chemical in blood <=> amount of chemical in urine
   rate = ABlood / Blood * CLUrine

Rules and equations
- Alveolar = BW * VAlvc
- Blood = BW * VBc
- Liver = BW * VLc
- Rest = BW * VRc
- QC = QCC * BW^0.75
- QL = QC * QLc
- QR = QC * QRc

Parameters
BW (body weight) = 70 10^3 gram; VAlvc (alveolar air volume as fraction of bodyweight) = 0.03 litre 10^3 gram^-1; VLc (liver volume as fraction of bodyweight) = 0.0257 litre 10^3 gram^-1; VBc (blood volume as fraction of bodyweight) = 0.074 litre 10^3 gram^-1; VRc (rest-of-body volume as fraction of bodyweight) = 0.9003 litre 10^3 gram^-1; QCC (cardiac output as function of body weight) = 15 litre 3600*second^-1 10^3 gram^-0.75; QRc (fraction of blood flow to rest-of-body) = 0.773 dimensionless; QLc (fraction of blood flow to liver) = 0.227 dimensionless; PCLiver (partition coefficient liver:blood) = 2 dimensionless; PCRest (partition coefficient rest:blood) = 1.2 dimensionless; PCAir (partition coefficient blood over air) = 1e+99 dimensionless; CLUrine (urinary excretion rate) = 10 litre 3600*second^-1
Falv (alveolar ventilation rate) = 252 litre 3600*second^-1